activation of csk by camp-dependent protein kinase inhibits signaling through the t cell receptor

Organism: Homo sapiens
Source: BioCarta (as imported by the Pathway Interaction Database) cskpathway

Outcomes:
- T cell activation: activated by: CD3Z antigen zeta polypeptide/MHC class II alpha/CD4/LCK/ZAP70/CD3Z antigen zeta polypeptide/TCR-alpha/TCR-beta/CD3G antigen gamma polypeptide/CD3E antigen epsilon polypeptide/CD3E antigen epsilon polypeptide/CD3D antigen delta polypeptide/MHC IIb

Steps (the source gives no order; links and order are inferred where one step's product is used by another):

Step 1: Complex assembly
Equation: Ligand [extracellular region] + GPCR/g-alpha-s/g-beta/g-gamma/GDP -> G-protein receptor/G-gamma/G-beta/Ligand + G-alpha-s/GTP
Where:
  Ligand = any of MIP-1beta (CCL4), NT (neurotransmitter), ET-1 (EDN1), gp120 (155971), CPI-17 activating receptor ligand, Epinephrine, Angiotensin II (AGT), fMLP, thrombofort (F2), SDF-1 (CXCL12), EOTAXIN (CCL11), Forskolin, befar (tn), Beta-adrenergic agonists
  GPCR/g-alpha-s/g-beta/g-gamma/GDP = complex of G-gamma (GNGT1), G-alpha-S (GNAS), G-protein Receptor, G-beta (GNB1), guanosine diphosphate
  G-protein Receptor = any of 5HT2c (HTR2C), Angiotensin R (AGTR2), ADRA1B, CCR5, AchR-M1 (CHRM1), EP1R (PTGER1), P2Y2 (P2RY2), CCR3, Endothelin receptor, CXCR4, FPR1, B2AR (ADRB2)
  Endothelin receptor = any of Endothelin receptor type B (EDNRB), Endothelin receptor type A (EDNRA)
  G-protein receptor/G-gamma/G-beta/Ligand = complex of Ligand, G-gamma (GNGT1), G-protein Receptor, G-beta (GNB1)
  G-alpha-s/GTP = complex of G-alpha-S (GNAS), gtp
Leads to: step 2

Step 2
Equation: 3',5'-cyclic amp synthetase (ADCY1) -> 3',5'-cyclic amp synthetase (ADCY1) {active}
Enzyme or catalyst: G-alpha-s/GTP
Leads to: step 3

Step 3
Equation: atp -> cyclic amp
Enzyme or catalyst: 3',5'-cyclic amp synthetase (ADCY1) {active}
Leads to: step 4

Step 4
Equation: PKA -> PKA {active}
Enzyme or catalyst: cyclic amp
Where:
  PKA = complex of PKA regulatory type II alpha (PRKAR2A), PKA regulatory type II beta (PRKAR2B), PKA catalytic gamma (PRKACG), PKA regulatory type I alpha (PRKAR1A), PKA catalytic beta (PRKACB), PKA regulatory type I beta (PRKAR1B)
  PKA {active} = complex of PKA regulatory type II alpha (PRKAR2A), PKA regulatory type II beta (PRKAR2B), PKA catalytic gamma (PRKACG), PKA regulatory type I alpha (PRKAR1A), PKA catalytic beta (PRKACB), PKA regulatory type I beta (PRKAR1B)
Leads to: step 5

Step 5
Equation: CSK -> CSK {active}
Enzyme or catalyst: PKA {active}
Leads to: step 10

Step 6: Complex assembly
Equation: CD4 + TCR-CD3 + MHC class II + LCK -> CD3Z antigen zeta polypeptide/MHC class II alpha/CD4/LCK/CD3Z antigen zeta polypeptide/TCR-alpha/TCR-beta/CD3G antigen gamma polypeptide/CD3E antigen epsilon polypeptide/CD3E antigen epsilon polypeptide/CD3D antigen delta polypeptide/MHC IIb {form 2}
Where:
  TCR-CD3 = complex of CD3D antigen delta polypeptide, 2 CD3Z antigen zeta polypeptide (CD247), CD3G antigen gamma polypeptide, 2 CD3E antigen epsilon polypeptide, TCR-beta (TRB), TCR-alpha (TRA)
  MHC class II = complex of MHC class II alpha (HLA-DRA), MHC class II beta (HLA-DRB1)
  CD3Z antigen zeta polypeptide/MHC class II alpha/CD4/LCK/CD3Z antigen zeta polypeptide/TCR-alpha/TCR-beta/CD3G antigen gamma polypeptide/CD3E antigen epsilon polypeptide/CD3E antigen epsilon polypeptide/CD3D antigen delta polypeptide/MHC IIb {form 2} = complex of CD3D antigen delta polypeptide, 2 CD3Z antigen zeta polypeptide (CD247), CD3G antigen gamma polypeptide, 2 CD3E antigen epsilon polypeptide, MHC class II beta (HLA-DRB1), MHC class II alpha (HLA-DRA), TCR-beta (TRB), LCK, TCR-alpha (TRA), CD4
Leads to: step 7

Step 7
Equation: CD3Z antigen zeta polypeptide/MHC class II alpha/CD4/LCK/CD3Z antigen zeta polypeptide/TCR-alpha/TCR-beta/CD3G antigen gamma polypeptide/CD3E antigen epsilon polypeptide/CD3E antigen epsilon polypeptide/CD3D antigen delta polypeptide/MHC IIb {form 2} -> CD3Z antigen zeta polypeptide/MHC class II alpha/CD4/LCK/CD3Z antigen zeta polypeptide/TCR-alpha/TCR-beta/CD3G antigen gamma polypeptide/CD3E antigen epsilon polypeptide/CD3E antigen epsilon polypeptide/CD3D antigen delta polypeptide/MHC IIb {form 1}
Enzyme or catalyst: CD45 (PTPRC)
Where:
  CD3Z antigen zeta polypeptide/MHC class II alpha/CD4/LCK/CD3Z antigen zeta polypeptide/TCR-alpha/TCR-beta/CD3G antigen gamma polypeptide/CD3E antigen epsilon polypeptide/CD3E antigen epsilon polypeptide/CD3D antigen delta polypeptide/MHC IIb {form 1} = complex of CD3D antigen delta polypeptide, 2 CD3Z antigen zeta polypeptide (CD247), CD3G antigen gamma polypeptide, 2 CD3E antigen epsilon polypeptide, LCK {active}, MHC class II beta (HLA-DRB1), MHC class II alpha (HLA-DRA), TCR-beta (TRB), TCR-alpha (TRA), CD4
Leads to: step 8

Step 8: Complex assembly
Equation: CD3Z antigen zeta polypeptide/MHC class II alpha/CD4/LCK/CD3Z antigen zeta polypeptide/TCR-alpha/TCR-beta/CD3G antigen gamma polypeptide/CD3E antigen epsilon polypeptide/CD3E antigen epsilon polypeptide/CD3D antigen delta polypeptide/MHC IIb {form 1} + ZAP70 -> CD3Z antigen zeta polypeptide/MHC class II alpha/CD4/LCK/ZAP70/CD3Z antigen zeta polypeptide/TCR-alpha/TCR-beta/CD3G antigen gamma polypeptide/CD3E antigen epsilon polypeptide/CD3E antigen epsilon polypeptide/CD3D antigen delta polypeptide/MHC IIb
Where:
  CD3Z antigen zeta polypeptide/MHC class II alpha/CD4/LCK/ZAP70/CD3Z antigen zeta polypeptide/TCR-alpha/TCR-beta/CD3G antigen gamma polypeptide/CD3E antigen epsilon polypeptide/CD3E antigen epsilon polypeptide/CD3D antigen delta polypeptide/MHC IIb = complex of CD3D antigen delta polypeptide, 2 CD3Z antigen zeta polypeptide (CD247), CD3G antigen gamma polypeptide, 2 CD3E antigen epsilon polypeptide, LCK {active}, MHC class II beta (HLA-DRB1), MHC class II alpha (HLA-DRA), TCR-beta (TRB), ZAP70 {active}, TCR-alpha (TRA), CD4
Leads to: T cell activation

Step 9
Equation: CSK -> CSK {active}
Enzyme or catalyst: histone acetyltransferase (CREBBP)
Leads to: step 10

Step 10
Equation: LCK -> LCK {inactive}
Enzyme or catalyst: CSK {active}

Participating genes (44): 155971, ADCY1, ADRA1B, ADRB2, AGT, AGTR2, CCL11, CCL4, CCR3, CCR5, CD247, CD3D, CD3E, CD3G, CD4, CHRM1, CREBBP, CSK, CXCL12, CXCR4, EDN1, EDNRA, EDNRB, F2, FPR1, GNAS, GNB1, GNGT1, HLA-DRA, HLA-DRB1, HTR2C, LCK, P2RY2, PRKACB, PRKACG, PRKAR1A, PRKAR1B, PRKAR2A, PRKAR2B, PTGER1, PTPRC, TRA, TRB, ZAP70